bisphenol A (part 10 of 39)
Homo sapiens, Comparative Toxicogenomics Database, MeSH C006780

- Fulvestrant inhibits the reaction [bisphenol A results in increased expression of CDH2 protein] (PMID 28808208, 28844962)
- [Phenolsulfonphthalein deficiency co-treated with bisphenol A] results in increased expression of CDH2 protein (PMID 31629898)
- PPARGC1A protein promotes the reaction [bisphenol A results in increased expression of CDH2 protein] (PMID 35597549)
- [bisphenol A co-treated with Fulvestrant] affects the methylation of CDH20 gene (PMID 31601247)
- [bisphenol A co-treated with Fulvestrant] results in increased methylation of CDH22 gene (PMID 31601247)
- [bisphenol A co-treated with Fulvestrant] results in decreased methylation of CDH4 gene (PMID 31601247)
- [bisphenol A co-treated with Fulvestrant] results in increased methylation of CDH6 gene (PMID 31601247)
- [bisphenol A co-treated with Fulvestrant] results in decreased methylation of CDH8 gene (PMID 31601247)
- [bisphenol A co-treated with Fulvestrant] results in increased methylation of CDHR1 gene (PMID 31601247)
- [bisphenol A co-treated with Fulvestrant] results in decreased methylation of CDHR5 gene (PMID 31601247)
- [INS protein co-treated with Dexamethasone co-treated with 1-Methyl-3-isobutylxanthine co-treated with Indomethacin co-treated with bisphenol A] results in increased expression of CDIPT mRNA (PMID 28628672)
- Melatonin inhibits the reaction [bisphenol A results in decreased expression of CDK1 mRNA] (PMID 36633214)
- Melatonin inhibits the reaction [bisphenol A results in decreased expression of CDK1 protein] (PMID 36633214)
- [naringenin co-treated with bisphenol A] results in decreased expression of CDK1 mRNA (PMID 36235125)
- [naringenin metabolite co-treated with bisphenol A] results in increased expression of CDK1 mRNA (PMID 36235125)
- [bisphenol A co-treated with Resveratrol] results in decreased expression of CDK2 mRNA (PMID 22552626)
- Curcumin inhibits the reaction [bisphenol A results in increased expression of CDK2 protein] (PMID 23222814)
- [bisphenol A co-treated with Fulvestrant] results in increased methylation of CDK2AP1 gene (PMID 31601247)
- Fulvestrant inhibits the reaction [bisphenol A results in increased expression of CDK4 protein] (PMID 19361625)
- [naringenin co-treated with bisphenol A] results in increased expression of CDK4 mRNA (PMID 36235125)
- [bisphenol A co-treated with Fulvestrant] results in increased methylation of CDK6 gene (PMID 31601247)
- Melatonin inhibits the reaction [bisphenol A results in increased expression of CDK6 mRNA] (PMID 36633214)
- Melatonin inhibits the reaction [bisphenol A results in increased expression of CDK6 protein] (PMID 36633214)
- [INS protein co-treated with Dexamethasone co-treated with 1-Methyl-3-isobutylxanthine co-treated with Indomethacin co-treated with bisphenol A] results in decreased expression of CDK7 mRNA (PMID 28628672)
- bisphenol A affects the reaction [Doxorubicin affects the expression of CDKN1A mRNA] (PMID 31470548)
- [bisphenol A co-treated with cylindrospermopsin] results in increased expression of CDKN1A mRNA (PMID 32244372)
- [bisphenol A co-treated with Quercetin metabolite] results in increased expression of CDKN1A mRNA (PMID 36982678)
- bisphenol A inhibits the reaction [Doxorubicin results in increased expression of CDKN1A mRNA] (PMID 26320837)
- Curcumin inhibits the reaction [bisphenol A results in decreased expression of CDKN1A protein] (PMID 23222814)
- Genistein inhibits the reaction [bisphenol A results in decreased expression of CDKN1A] (PMID 23229410)
- Melatonin inhibits the reaction [bisphenol A results in decreased expression of CDKN1A protein] (PMID 29330934)
- [naringenin co-treated with bisphenol A] results in increased expression of CDKN1A mRNA (PMID 36235125)
- [naringenin metabolite co-treated with bisphenol A] results in increased expression of CDKN1A mRNA (PMID 36235125)
- [bisphenol A co-treated with Fulvestrant] results in decreased methylation of CDKN1B gene (PMID 31601247)
- [INS protein co-treated with Dexamethasone co-treated with 1-Methyl-3-isobutylxanthine co-treated with Indomethacin co-treated with bisphenol A] results in increased expression of CDKN1B mRNA (PMID 28628672)
- [INS protein co-treated with Dexamethasone co-treated with 1-Methyl-3-isobutylxanthine co-treated with Indomethacin co-treated with bisphenol A] results in increased expression of CDKN1C mRNA (PMID 28628672)
- [bisphenol A co-treated with Quercetin metabolite] results in decreased expression of CDKN2A mRNA (PMID 36982678)
- [naringenin co-treated with bisphenol A] results in increased expression of CDKN2A mRNA (PMID 36235125)
- [INS protein co-treated with Dexamethasone co-treated with 1-Methyl-3-isobutylxanthine co-treated with Indomethacin co-treated with bisphenol A] results in increased expression of CDKN2D mRNA (PMID 28628672)
- [INS protein co-treated with Dexamethasone co-treated with 1-Methyl-3-isobutylxanthine co-treated with Indomethacin co-treated with bisphenol A] results in increased expression of CDON mRNA (PMID 28628672)
- [INS protein co-treated with Dexamethasone co-treated with 1-Methyl-3-isobutylxanthine co-treated with Indomethacin co-treated with bisphenol A] results in increased expression of CDS2 mRNA (PMID 28628672)
- [bisphenol A co-treated with Fulvestrant] results in increased methylation of CDSN gene (PMID 31601247)
- [bisphenol A co-treated with Fulvestrant] results in increased methylation of CDX4 gene (PMID 31601247)
- [bisphenol A co-treated with Fulvestrant] results in increased methylation of CEACAM16 gene (PMID 31601247)
- [bisphenol A co-treated with Fulvestrant] results in increased methylation of CEACAM18 gene (PMID 31601247)
- [INS protein co-treated with Dexamethasone co-treated with 1-Methyl-3-isobutylxanthine co-treated with Indomethacin co-treated with bisphenol A] results in decreased expression of CEACAM20 mRNA (PMID 28628672)
- ESR1 protein affects the reaction [bisphenol A results in decreased expression of CEACAM3 mRNA] (PMID 15223131)
- Acetylcysteine inhibits the reaction [bisphenol A results in increased expression of CEBPA protein] (PMID 35622622)
- [bisphenol A co-treated with bisphenol F co-treated with bisphenol S] results in increased expression of CEBPA mRNA (PMID 35736896)
- [bisphenol A co-treated with bisphenol F co-treated with bisphenol S] results in increased expression of CEBPA protein (PMID 35736896)
- [bisphenol A co-treated with Fulvestrant] results in increased methylation of CEBPA gene (PMID 31601247)
- [Vitamin D co-treated with bisphenol A co-treated with 1-Methyl-3-isobutylxanthine co-treated with Dexamethasone co-treated with INS protein] affects the expression of CEBPA mRNA (PMID 33836827)
- [Vitamin D co-treated with bisphenol A co-treated with 1-Methyl-3-isobutylxanthine co-treated with Dexamethasone co-treated with INS protein] results in increased expression of CEBPB mRNA (PMID 33836827)
- [bisphenol A co-treated with Fulvestrant] results in increased methylation of CECR2 gene (PMID 31601247)
- [bisphenol A co-treated with Fulvestrant] results in increased methylation of CECR7 gene (PMID 31601247)
- [INS protein co-treated with Dexamethasone co-treated with 1-Methyl-3-isobutylxanthine co-treated with Indomethacin co-treated with bisphenol A] results in increased expression of CELA2B mRNA (PMID 28628672)
- [bisphenol A co-treated with Fulvestrant] results in increased methylation of CELF2 gene (PMID 31601247)
- [bisphenol A co-treated with Fulvestrant] results in decreased methylation of CELF5 gene (PMID 31601247)
- [bisphenol A co-treated with Fulvestrant] results in decreased methylation of CELF6 gene (PMID 31601247)
- [bisphenol A co-treated with Fulvestrant] results in increased methylation of CEMIP gene (PMID 31601247)
- [INS protein co-treated with Dexamethasone co-treated with 1-Methyl-3-isobutylxanthine co-treated with Indomethacin co-treated with bisphenol A] results in decreased expression of CEMIP mRNA (PMID 28628672)
- [INS protein co-treated with Dexamethasone co-treated with 1-Methyl-3-isobutylxanthine co-treated with Indomethacin co-treated with bisphenol A] results in decreased expression of CEMIP2 mRNA (PMID 28628672)
- [INS protein co-treated with Dexamethasone co-treated with 1-Methyl-3-isobutylxanthine co-treated with Indomethacin co-treated with bisphenol A] results in decreased expression of CENATAC mRNA (PMID 28628672)
- [INS protein co-treated with Dexamethasone co-treated with 1-Methyl-3-isobutylxanthine co-treated with Indomethacin co-treated with bisphenol A] results in increased expression of CENPBD1P mRNA (PMID 28628672)
- [INS protein co-treated with Dexamethasone co-treated with 1-Methyl-3-isobutylxanthine co-treated with Indomethacin co-treated with bisphenol A] results in decreased expression of CENPF mRNA (PMID 28628672)
- [bisphenol A co-treated with Fulvestrant] results in decreased methylation of CENPP gene (PMID 31601247)
- [bisphenol A co-treated with Fulvestrant] results in increased methylation of CENPS-CORT gene (PMID 31601247)
- [bisphenol A co-treated with Fulvestrant] results in increased methylation of CENPT gene (PMID 31601247)
- [INS protein co-treated with Dexamethasone co-treated with 1-Methyl-3-isobutylxanthine co-treated with Indomethacin co-treated with bisphenol A] results in decreased expression of CENPX mRNA (PMID 28628672)
- [bisphenol A co-treated with Fulvestrant] results in increased methylation of CEP112 gene (PMID 31601247)
- [INS protein co-treated with Dexamethasone co-treated with 1-Methyl-3-isobutylxanthine co-treated with Indomethacin co-treated with bisphenol A] results in decreased expression of CEP170B mRNA (PMID 28628672)
- [INS protein co-treated with Dexamethasone co-treated with 1-Methyl-3-isobutylxanthine co-treated with Indomethacin co-treated with bisphenol A] results in increased expression of CEP19 mRNA (PMID 28628672)
- [INS protein co-treated with Dexamethasone co-treated with 1-Methyl-3-isobutylxanthine co-treated with Indomethacin co-treated with bisphenol A] results in decreased expression of CEP290 mRNA (PMID 28628672)
- [bisphenol A co-treated with Fulvestrant] results in increased methylation of CEP295 gene (PMID 31601247)
- [INS protein co-treated with Dexamethasone co-treated with 1-Methyl-3-isobutylxanthine co-treated with Indomethacin co-treated with bisphenol A] results in decreased expression of CEP41 mRNA (PMID 28628672)
- [INS protein co-treated with Dexamethasone co-treated with 1-Methyl-3-isobutylxanthine co-treated with Indomethacin co-treated with bisphenol A] results in increased expression of CEP63 mRNA (PMID 28628672)
- [bisphenol A co-treated with Fulvestrant] results in increased methylation of CEP68 gene (PMID 31601247)
- [bisphenol A co-treated with Fulvestrant] results in increased methylation of CEP72 gene (PMID 31601247)
- [bisphenol A co-treated with Fulvestrant] results in increased methylation of CEP85 gene (PMID 31601247)
- [bisphenol A co-treated with Fulvestrant] results in increased methylation of CEP85L gene (PMID 31601247)
- [bisphenol A co-treated with Fulvestrant] results in increased methylation of CERS1 gene (PMID 31601247)
- thermozymocidin inhibits the reaction [bisphenol A results in increased expression of CERS2 mRNA] (PMID 39809339)
- thermozymocidin inhibits the reaction [bisphenol A results in increased expression of CERS2 protein] (PMID 39809339)
- [bisphenol A co-treated with Fulvestrant] results in decreased methylation of CERS3 gene (PMID 31601247)
- [bisphenol A co-treated with Fulvestrant] results in increased methylation of CERS6 gene (PMID 31601247)
- CERS6 protein promotes the reaction [bisphenol A results in increased expression of SNAI mRNA] (PMID 39809339)
- CERS6 protein promotes the reaction [bisphenol A results in increased expression of SNAI protein] (PMID 39809339)
- CERS6 protein promotes the reaction [bisphenol A results in increased expression of VIM mRNA] (PMID 39809339)
- CERS6 protein promotes the reaction [bisphenol A results in increased expression of VIM protein] (PMID 39809339)
- thermozymocidin inhibits the reaction [bisphenol A results in increased expression of CERS6 mRNA] (PMID 39809339)
- thermozymocidin inhibits the reaction [bisphenol A results in increased expression of CERS6 protein] (PMID 39809339)
- [bisphenol A co-treated with Fulvestrant] results in decreased methylation of CFAP100 gene (PMID 31601247)
- [bisphenol A co-treated with Fulvestrant] results in increased methylation of CFAP107 gene (PMID 31601247)
- [bisphenol A co-treated with Fulvestrant] results in decreased methylation of CFAP119 gene (PMID 31601247)
- [bisphenol A co-treated with Fulvestrant] results in increased methylation of CFAP20 gene (PMID 31601247)
- [bisphenol A co-treated with Fulvestrant] results in decreased methylation of CFAP299 gene (PMID 31601247)
- [INS protein co-treated with Dexamethasone co-treated with 1-Methyl-3-isobutylxanthine co-treated with Indomethacin co-treated with bisphenol A] results in increased expression of CFAP410 mRNA (PMID 28628672)
- [bisphenol A co-treated with Fulvestrant] results in decreased methylation of CFAP418-AS1 gene (PMID 31601247)
- [bisphenol A co-treated with Fulvestrant] results in decreased methylation of CFAP46 gene (PMID 31601247)
- [bisphenol A co-treated with Fulvestrant] results in increased methylation of CFAP58 gene (PMID 31601247)
- [bisphenol A co-treated with Fulvestrant] results in increased methylation of CFAP69 gene (PMID 31601247)
- [bisphenol A co-treated with Fulvestrant] results in increased methylation of CFAP77 gene (PMID 31601247)
- [INS protein co-treated with Dexamethasone co-treated with 1-Methyl-3-isobutylxanthine co-treated with Indomethacin co-treated with bisphenol A] results in increased expression of CFD mRNA (PMID 28628672)
- [Phenolsulfonphthalein deficiency co-treated with bisphenol A deficiency] results in increased expression of CFL2 protein (PMID 31629898)
- [bisphenol A co-treated with Fulvestrant] results in decreased methylation of CFP gene (PMID 31601247)
- [bisphenol A co-treated with Fulvestrant] results in decreased methylation of CFTR gene (PMID 31601247)
- [INS protein co-treated with Dexamethasone co-treated with 1-Methyl-3-isobutylxanthine co-treated with Indomethacin co-treated with bisphenol A] results in decreased expression of CH25H mRNA (PMID 28628672)
- [bisphenol A co-treated with Fulvestrant] results in increased methylation of CHAC1 gene (PMID 31601247)
- [INS protein co-treated with Dexamethasone co-treated with 1-Methyl-3-isobutylxanthine co-treated with Indomethacin co-treated with bisphenol A] results in decreased expression of CHAF1B mRNA (PMID 28628672)
- [bisphenol A co-treated with Fulvestrant] results in decreased methylation of CHAT gene (PMID 31601247)
- [bisphenol A co-treated with Fulvestrant] results in increased methylation of CHCHD10 gene (PMID 31601247)
- [bisphenol A co-treated with Fulvestrant] results in decreased methylation of CHCHD6 gene (PMID 31601247)
- [INS protein co-treated with Dexamethasone co-treated with 1-Methyl-3-isobutylxanthine co-treated with Indomethacin co-treated with bisphenol A] results in decreased expression of CHD1 mRNA (PMID 28628672)
- [bisphenol A co-treated with Fulvestrant] results in increased methylation of CHD7 gene (PMID 31601247)
- [INS protein co-treated with Dexamethasone co-treated with 1-Methyl-3-isobutylxanthine co-treated with Indomethacin co-treated with bisphenol A] results in decreased expression of CHD9 mRNA (PMID 28628672)
- [bisphenol A co-treated with Fulvestrant] results in increased methylation of CHDH gene (PMID 31601247)
- [bisphenol A co-treated with cylindrospermopsin] results in decreased expression of CHEK1 mRNA (PMID 32244372)
- Melatonin inhibits the reaction [bisphenol A results in increased expression of CHEK1 mRNA] (PMID 36633214)
- Melatonin inhibits the reaction [bisphenol A results in increased expression of CHEK1 protein] (PMID 36633214)
- [naringenin co-treated with bisphenol A] results in increased expression of CHEK1 mRNA (PMID 36235125)
- [naringenin metabolite co-treated with bisphenol A] results in increased expression of CHEK1 mRNA (PMID 36235125)
- Melatonin inhibits the reaction [bisphenol A results in increased expression of CHEK2 mRNA] (PMID 36633214)
- Melatonin inhibits the reaction [bisphenol A results in increased expression of CHEK2 protein] (PMID 36633214)
- [naringenin co-treated with bisphenol A] results in increased expression of CHEK2 mRNA (PMID 36235125)
- [naringenin metabolite co-treated with bisphenol A] results in increased expression of CHEK2 mRNA (PMID 36235125)
- [bisphenol A co-treated with Fulvestrant] results in increased methylation of CHI3L1 gene (PMID 31601247)
- [INS protein co-treated with Dexamethasone co-treated with 1-Methyl-3-isobutylxanthine co-treated with Indomethacin co-treated with bisphenol A] results in decreased expression of CHI3L1 mRNA (PMID 28628672)
- [INS protein co-treated with Dexamethasone co-treated with 1-Methyl-3-isobutylxanthine co-treated with Indomethacin co-treated with bisphenol A] results in decreased expression of CHI3L2 mRNA (PMID 28628672)
- [bisphenol A co-treated with Fulvestrant] affects the methylation of CHID1 gene (PMID 31601247)
- [INS protein co-treated with Dexamethasone co-treated with 1-Methyl-3-isobutylxanthine co-treated with Indomethacin co-treated with bisphenol A] results in increased expression of CHID1 mRNA (PMID 28628672)
- [bisphenol A co-treated with Fulvestrant] results in increased methylation of CHIT1 gene (PMID 31601247)
- [bisphenol A co-treated with Fulvestrant] results in decreased methylation of CHL1 gene (PMID 31601247)
- [bisphenol A co-treated with Fulvestrant] results in decreased methylation of CHML gene (PMID 31601247)
- [bisphenol A co-treated with Fulvestrant] results in increased methylation of CHMP2B gene (PMID 31601247)
- [bisphenol A co-treated with Fulvestrant] results in decreased methylation of CHMP4B gene (PMID 31601247)
- [INS protein co-treated with Dexamethasone co-treated with 1-Methyl-3-isobutylxanthine co-treated with Indomethacin co-treated with bisphenol A] results in decreased expression of CHMP4B mRNA (PMID 28628672)
- [bisphenol A co-treated with Fulvestrant] results in increased methylation of CHN1 gene (PMID 31601247)
- [bisphenol A co-treated with Fulvestrant] affects the methylation of CHN2 gene (PMID 31601247)
- [bisphenol A co-treated with Fulvestrant] results in increased methylation of CHODL gene (PMID 31601247)
- [INS protein co-treated with Dexamethasone co-treated with 1-Methyl-3-isobutylxanthine co-treated with Indomethacin co-treated with bisphenol A] results in increased expression of CHRD mRNA (PMID 28628672)
- [INS protein co-treated with Dexamethasone co-treated with 1-Methyl-3-isobutylxanthine co-treated with Indomethacin co-treated with bisphenol A] results in increased expression of CHRDL1 mRNA (PMID 28628672)
- bisphenol A inhibits the reaction [Acetylcholine affects the activity of [CHRNA3 protein binds to CHRNB4 protein]] (PMID 11711029)
- bisphenol A promotes the reaction [Tamoxifen inhibits the reaction [Acetylcholine affects the activity of [CHRNA3 protein binds to CHRNB4 protein]]] (PMID 11711029)
- bisphenol A inhibits the reaction [Acetylcholine affects the activity of [CHRNA4 protein binds to CHRNB2 protein]] (PMID 11711029)
- [bisphenol A co-treated with Fulvestrant] results in increased methylation of CHRNE gene (PMID 31601247)
- [bisphenol A co-treated with Fulvestrant] results in decreased methylation of CHST11 gene (PMID 31601247)
- [INS protein co-treated with Dexamethasone co-treated with 1-Methyl-3-isobutylxanthine co-treated with Indomethacin co-treated with bisphenol A] results in increased expression of CHST14 mRNA (PMID 28628672)
- [bisphenol A co-treated with Fulvestrant] results in increased methylation of CHST15 gene (PMID 31601247)
- [bisphenol A co-treated with Fulvestrant] results in increased methylation of CHST2 gene (PMID 31601247)
- [INS protein co-treated with Dexamethasone co-treated with 1-Methyl-3-isobutylxanthine co-treated with Indomethacin co-treated with bisphenol A] results in decreased expression of CHST2 mRNA (PMID 28628672)
- [bisphenol A co-treated with Fulvestrant] results in decreased methylation of CHST8 gene (PMID 31601247)
- [bisphenol A co-treated with Fulvestrant] results in increased methylation of CHTF8 gene (PMID 31601247)
- [bisphenol A co-treated with Fulvestrant] results in increased methylation of CIAPIN1 gene (PMID 31601247)
- [bisphenol A co-treated with Fulvestrant] results in decreased methylation of CIBAR1-DT gene (PMID 31601247)
- [INS protein co-treated with Dexamethasone co-treated with 1-Methyl-3-isobutylxanthine co-treated with Indomethacin co-treated with bisphenol A] results in increased expression of CILP mRNA (PMID 28628672)
- [bisphenol A co-treated with Fulvestrant] results in increased methylation of CIMAP1A gene (PMID 31601247)
- [bisphenol A co-treated with Fulvestrant] results in increased methylation of CIMAP2 gene (PMID 31601247)
- [Phenolsulfonphthalein deficiency co-treated with bisphenol A deficiency] results in increased expression of CKAP5 protein (PMID 31629898)
- [INS protein co-treated with Dexamethasone co-treated with 1-Methyl-3-isobutylxanthine co-treated with Indomethacin co-treated with bisphenol A] results in increased expression of CKB mRNA (PMID 28628672)
- [INS protein co-treated with Dexamethasone co-treated with 1-Methyl-3-isobutylxanthine co-treated with Indomethacin co-treated with bisphenol A] results in increased expression of CKLF mRNA (PMID 28628672)
- [[ginger extract results in increased abundance of Oils, Volatile] which co-treated with bisphenol A] affects the expression of CKM protein (PMID 33376534)
- [bisphenol A co-treated with Fulvestrant] results in decreased methylation of CKMT2 gene (PMID 31601247)
- [INS protein co-treated with Dexamethasone co-treated with 1-Methyl-3-isobutylxanthine co-treated with Indomethacin co-treated with bisphenol A] results in decreased expression of CKMT2 mRNA (PMID 28628672)
- [bisphenol A co-treated with Fulvestrant] results in decreased methylation of CKS1B gene (PMID 31601247)
- [INS protein co-treated with Dexamethasone co-treated with 1-Methyl-3-isobutylxanthine co-treated with Indomethacin co-treated with bisphenol A] results in increased expression of CKS1B mRNA (PMID 28628672)
- [bisphenol A co-treated with Fulvestrant] results in increased methylation of CLASP1 gene (PMID 31601247)
- [INS protein co-treated with Dexamethasone co-treated with 1-Methyl-3-isobutylxanthine co-treated with Indomethacin co-treated with bisphenol A] results in decreased expression of CLCF1 mRNA (PMID 28628672)
- [bisphenol A co-treated with Fulvestrant] results in decreased methylation of CLCN1 gene (PMID 31601247)
- [INS protein co-treated with Dexamethasone co-treated with 1-Methyl-3-isobutylxanthine co-treated with Indomethacin co-treated with bisphenol A] results in decreased expression of CLCN1 mRNA (PMID 28628672)
- [bisphenol A co-treated with Fulvestrant] results in decreased methylation of CLCN6 gene (PMID 31601247)
- [bisphenol A co-treated with Fulvestrant] results in decreased methylation of CLDN10 gene (PMID 31601247)
- [bisphenol A co-treated with Fulvestrant] results in increased methylation of CLDN11 gene (PMID 31601247)
- [bisphenol A co-treated with Fulvestrant] results in decreased methylation of CLDN15 gene (PMID 31601247)
- [bisphenol A co-treated with Fulvestrant] results in decreased methylation of CLDN18 gene (PMID 31601247)
- [bisphenol A co-treated with Fulvestrant] results in increased methylation of CLDN5 gene (PMID 31601247)
- [INS protein co-treated with Dexamethasone co-treated with 1-Methyl-3-isobutylxanthine co-treated with Indomethacin co-treated with bisphenol A] results in increased expression of CLDN7 mRNA (PMID 28628672)
- [bisphenol A co-treated with Fulvestrant] results in decreased methylation of CLEC16A gene (PMID 31601247)
- [INS protein co-treated with Dexamethasone co-treated with 1-Methyl-3-isobutylxanthine co-treated with Indomethacin co-treated with bisphenol A] results in decreased expression of CLEC18B mRNA (PMID 28628672)
- [bisphenol A co-treated with Fulvestrant] results in decreased methylation of CLEC1A gene (PMID 31601247)
- [INS protein co-treated with Dexamethasone co-treated with 1-Methyl-3-isobutylxanthine co-treated with Indomethacin co-treated with bisphenol A] results in increased expression of CLEC3B mRNA (PMID 28628672)
- [bisphenol A co-treated with Fulvestrant] results in increased methylation of CLEC4E gene (PMID 31601247)
- [bisphenol A co-treated with Fulvestrant] results in increased methylation of CLIC1 gene (PMID 31601247)
- [INS protein co-treated with Dexamethasone co-treated with 1-Methyl-3-isobutylxanthine co-treated with Indomethacin co-treated with bisphenol A] results in decreased expression of CLIC4 mRNA (PMID 28628672)
- [INS protein co-treated with Dexamethasone co-treated with 1-Methyl-3-isobutylxanthine co-treated with Indomethacin co-treated with bisphenol A] results in decreased expression of CLMN mRNA (PMID 28628672)
- [INS protein co-treated with Dexamethasone co-treated with 1-Methyl-3-isobutylxanthine co-treated with Indomethacin co-treated with bisphenol A] results in increased expression of CLMP mRNA (PMID 28628672)
- [bisphenol A co-treated with Fulvestrant] results in decreased methylation of CLP1 gene (PMID 31601247)
- [INS protein co-treated with Dexamethasone co-treated with 1-Methyl-3-isobutylxanthine co-treated with Indomethacin co-treated with bisphenol A] results in increased expression of CLSTN2 mRNA (PMID 28628672)
- [bisphenol A co-treated with Fulvestrant] results in increased methylation of CLTC gene (PMID 31601247)
- [bisphenol A co-treated with Fulvestrant] results in decreased methylation of CLTCL1 gene (PMID 31601247)
- 4-(2-phenyl-5,7-bis(trifluoromethyl)pyrazolo(1,5-a)pyrimidin-3-yl)phenol inhibits the reaction [bisphenol A inhibits the reaction [Doxorubicin results in increased expression of CLU mRNA]] (PMID 26320837)
- 4-(6-bromo-1,3-benzodioxol-5-yl)-3a,4,5,9b-3H-cyclopenta(c)quinoline inhibits the reaction [bisphenol A inhibits the reaction [Doxorubicin results in increased expression of CLU mRNA]] (PMID 26320837)
- bisphenol A inhibits the reaction [Doxorubicin results in increased expression of CLU mRNA] (PMID 26320837)
- Fulvestrant inhibits the reaction [bisphenol A inhibits the reaction [Doxorubicin results in increased expression of CLU mRNA]] (PMID 26320837)
- [bisphenol A co-treated with Fulvestrant] results in decreased methylation of CLUH gene (PMID 31601247)
- [bisphenol A co-treated with Fulvestrant] results in decreased methylation of CMIP gene (PMID 31601247)
- [bisphenol A co-treated with Fulvestrant] affects the methylation of CMSS1 gene (PMID 31601247)
- [INS protein co-treated with Dexamethasone co-treated with 1-Methyl-3-isobutylxanthine co-treated with Indomethacin co-treated with bisphenol A] results in increased expression of CMSS1 mRNA (PMID 28628672)
- [INS protein co-treated with Dexamethasone co-treated with 1-Methyl-3-isobutylxanthine co-treated with Indomethacin co-treated with bisphenol A] results in increased expression of CMTM3 mRNA (PMID 28628672)
- [INS protein co-treated with Dexamethasone co-treated with 1-Methyl-3-isobutylxanthine co-treated with Indomethacin co-treated with bisphenol A] results in increased expression of CNBP mRNA (PMID 28628672)
- [bisphenol A co-treated with Fulvestrant] results in increased methylation of CNN2 gene (PMID 31601247)
- [bisphenol A co-treated with Fulvestrant] results in increased methylation of CNOT1 gene (PMID 31601247)
- bisphenol A inhibits the reaction [ESR1 protein binds to CNOT1 protein] (PMID 29389661)
- [[ginger extract results in increased abundance of Oils, Volatile] which co-treated with bisphenol A] affects the expression of CNOT11 protein (PMID 33376534)
- [bisphenol A co-treated with Fulvestrant] results in increased methylation of CNOT6L gene (PMID 31601247)
- [bisphenol A co-treated with Fulvestrant] results in decreased methylation of CNOT7 gene (PMID 31601247)
- [INS protein co-treated with Dexamethasone co-treated with 1-Methyl-3-isobutylxanthine co-treated with Indomethacin co-treated with bisphenol A] results in increased expression of CNOT8 mRNA (PMID 28628672)
- [bisphenol A co-treated with Fulvestrant] results in increased methylation of CNPY3 gene (PMID 31601247)
- [INS protein co-treated with Dexamethasone co-treated with 1-Methyl-3-isobutylxanthine co-treated with Indomethacin co-treated with bisphenol A] results in increased expression of CNPY3 mRNA (PMID 28628672)
- [INS protein co-treated with Dexamethasone co-treated with 1-Methyl-3-isobutylxanthine co-treated with Indomethacin co-treated with bisphenol A] results in increased expression of CNPY4 mRNA (PMID 28628672)
- [bisphenol A co-treated with Fulvestrant] results in increased methylation of CNRIP1 gene (PMID 31601247)
- [bisphenol A co-treated with Fulvestrant] results in decreased methylation of CNTN4 gene (PMID 31601247)
- [bisphenol A co-treated with Fulvestrant] results in decreased methylation of CNTNAP5 gene (PMID 31601247)
- [ginger extract results in increased abundance of Oils, Volatile] inhibits the reaction [bisphenol A results in increased expression of COA3 protein] (PMID 33376534)
